RAD51AP1 (RAD51 associated protein 1)
Signalling relations curated in SPIKE. Organism: Homo sapiens.

- Upstream: E2F1 activates (+) RAD51AP1 by transcription regulation. CDTYPE:UNKNOWN_TRANSITION
CELLDESIGNER_TYPE: TRANSCRIPTIONGenerated from Curie catalysis cre978 and reaction () [Calzone 2008, PMID 18319725]
- Upstream: E2F4 activates (+) RAD51AP1 by transcription regulation. CDTYPE:UNKNOWN_TRANSITION
CELLDESIGNER_TYPE: TRANSCRIPTIONGenerated from Curie catalysis cre1155 and reaction (re1155) [Calzone 2008, PMID 18319725]
- Upstream: E2F6 activates (+) RAD51AP1 by transcription regulation. CDTYPE:UNKNOWN_TRANSITION
CELLDESIGNER_TYPE: TRANSCRIPTIONGenerated from Curie catalysis cre1012 and reaction () [Calzone 2008, PMID 18319725]
- Upstream: ATM regulates (effect not stated) RAD51AP1 by phosphorylation [Matsuoka 2007, PMID 17525332]
- Interacts with: RAD51 (Y2H) [PMID 17145710]